# S15 regulon

Organism: Vibrio fischeri ES114
Source: RegPrecise 3
Regulator type: RNA regulatory element
Size: 1 genes in 1 operons
Method: comparative genomics reconstruction; positions are relative to the first gene's start codon

Regulated operons:
- rpsO. Element: GTAGTGGCTGAATCA... at -62 (score 92.9). Genes: rpsO (VF_0489): SSU ribosomal protein S15p (S13e).

Biological process: Ribosome biogenesis
Regulator family: RF00114
Regulog: S15 - Vibrionales
